Relations of Homo sapiens TFCP2 in PhosphoSitePlus, through Pathway Commons

TFCP2 has its phosphorylation controlled by CDK2 [PMID 19237534, 20682773, 27362937]; CDK3 [PMID 19237534, 20682773].